EPHX1 (Epoxide hydrolase 1, P07099), Homo sapiens
=================================================

Lipid metabolism enzyme curated in SwissLipids (SLP:000001117). Curated reactions: 3.

1. 8,9-epoxy-(5Z,11Z,14Z)-eicosatrienoate + H2O => 8,9-dihydroxy-(5Z,11Z,14Z)-eicosatrienoate (RHEA:44049)
2. 11,12-epoxy-(5Z,8Z,14Z)-eicosatrienoate + H2O => 11,12-dihydroxy-(5Z,8Z,14Z)-eicosatrienoate (RHEA:44045)
3. H2O + 2-(5Z,8Z,11Z,14Z)-eicosatetraenoylglycerol => (5Z,8Z,11Z,14Z)-eicosatetraenoate + glycerol + H+ (RHEA:26133)